Or8c11 (MGI:MGI:3030085)
GO-CAM causal activity model. Organism: Mus musculus.

Annotated activities:
- Or8c11 acts causally upstream of or within G protein-coupled receptor signaling pathway [sequence alignment: PMID 14611657]
- Or8c11 acts causally upstream of or within sensory perception of smell [sequence alignment: PMID 14611657]
- Or8c11 has olfactory receptor activity [sequence alignment: PMID 14611657]
Other statements:
- Or8c11 (located in membrane) [sequence alignment: PMID 14611657]